Carbon Tetrachloride (part 4 of 15)
Mus musculus, Comparative Toxicogenomics Database, MeSH D002251

- sarpogrelate inhibits the reaction [Carbon Tetrachloride results in increased expression of BAX protein] (PMID 35202708)
- sarpogrelate promotes the reaction [Carbidopa inhibits the reaction [Carbon Tetrachloride results in increased expression of BAX protein]] (PMID 35202708)
- Silymarin inhibits the reaction [Carbon Tetrachloride results in decreased expression of BAX mRNA] (PMID 29250925)
- [Carbon Tetrachloride co-treated with Ethanol] results in increased expression of BCL10 mRNA (PMID 30517762)
- AK-1 compound inhibits the reaction [Carbon Tetrachloride results in decreased expression of BCL2 protein] (PMID 32063085)
- Carbidopa inhibits the reaction [Carbon Tetrachloride results in decreased expression of BCL2 protein] (PMID 35202708)
- Carbidopa promotes the reaction [sarpogrelate inhibits the reaction [Carbon Tetrachloride results in decreased expression of BCL2 protein]] (PMID 35202708)
- cucurbitacin B inhibits the reaction [Carbon Tetrachloride results in increased expression of BCL2 mRNA] (PMID 29250925)
- Dinoprostone inhibits the reaction [PTGS1 gene mutant form promotes the reaction [Carbon Tetrachloride results in increased expression of BCL2 protein]] (PMID 25432964)
- Flavonoids inhibits the reaction [Carbon Tetrachloride results in decreased expression of BCL2 mRNA] (PMID 23279844)
- Lipids inhibits the reaction [Carbon Tetrachloride results in decreased expression of BCL2 protein] (PMID 25445725)
- Plant Extracts inhibits the reaction [Carbon Tetrachloride results in decreased expression of BCL2 mRNA] (PMID 23279844)
- Plant Extracts inhibits the reaction [Carbon Tetrachloride results in decreased expression of BCL2 protein] (PMID 23994094)
- PTGS1 gene mutant form promotes the reaction [Carbon Tetrachloride results in increased expression of BCL2 protein] (PMID 25432964)
- Rutin inhibits the reaction [Carbon Tetrachloride results in decreased expression of BCL2 protein] (PMID 29522708)
- Saponins inhibits the reaction [Carbon Tetrachloride results in decreased expression of BCL2 protein] (PMID 23994094)
- sarpogrelate inhibits the reaction [Carbon Tetrachloride results in decreased expression of BCL2 protein] (PMID 35202708)
- sarpogrelate promotes the reaction [Carbidopa inhibits the reaction [Carbon Tetrachloride results in decreased expression of BCL2 protein]] (PMID 35202708)
- SC 560 promotes the reaction [Carbon Tetrachloride results in increased expression of BCL2 protein] (PMID 25432964)
- Silymarin inhibits the reaction [Carbon Tetrachloride results in increased expression of BCL2 mRNA] (PMID 29250925)
- PPARD protein affects the reaction [Carbon Tetrachloride results in increased expression of BCL2A1A mRNA] (PMID 18038451)
- PPARD protein affects the reaction [Carbon Tetrachloride results in increased expression of BCL2A1B mRNA] (PMID 18038451)
- PPARD protein affects the reaction [Carbon Tetrachloride results in increased expression of BCL2A1C mRNA] (PMID 18038451)
- PLG gene mutant form promotes the reaction [Carbon Tetrachloride results in increased expression of BCL2A1D mRNA] (PMID 16006527)
- alisol B 23-acetate promotes the reaction [Carbon Tetrachloride results in increased expression of BCL2L1 mRNA] (PMID 25747392)
- Chenodeoxycholic Acid promotes the reaction [Carbon Tetrachloride results in decreased expression of BCL2L1 mRNA] (PMID 25747392)
- PPARD protein affects the reaction [Carbon Tetrachloride results in increased expression of BCL2L1 mRNA] (PMID 18038451)
- PLG protein affects the reaction [Carbon Tetrachloride results in increased expression of BCL2L11 protein] (PMID 17482686)
- PLG gene mutant form promotes the reaction [Carbon Tetrachloride results in increased expression of BCL6 mRNA] (PMID 16006527)
- [Carbon Tetrachloride co-treated with Ethanol] results in increased expression of BCO1 mRNA (PMID 30517762)
- [Carbon Tetrachloride co-treated with Ethanol] results in decreased expression of BCO2 mRNA (PMID 30517762)
- PPARD protein affects the reaction [Carbon Tetrachloride results in increased expression of BDKRB1 mRNA] (PMID 18038451)
- [TRP53BP2 protein affects the susceptibility to Carbon Tetrachloride] which affects the expression of BECN1 protein (PMID 31513885)
- Diethylnitrosamine promotes the reaction [Carbon Tetrachloride results in increased expression of BEX1 mRNA] (PMID 23288052)
- [Diethylnitrosamine co-treated with Carbon Tetrachloride] results in decreased expression of BHMT mRNA (PMID 29127188)
- [Carbon Tetrachloride co-treated with Ethanol] results in increased expression of BIRC5 mRNA (PMID 30517762)
- CYP2E1 gene mutant form inhibits the reaction [Carbon Tetrachloride results in decreased expression of BNIP3 mRNA] (PMID 17084009)
- [Carbon Tetrachloride co-treated with Ethanol] results in increased expression of BSG mRNA (PMID 30517762)
- [Carbon Tetrachloride co-treated with Ethanol] results in increased expression of C3AR1 mRNA (PMID 30517762)
- [Carbon Tetrachloride co-treated with Ethanol] results in increased expression of C5AR1 mRNA (PMID 30517762)
- fuzheng huayu inhibits the reaction [Carbon Tetrachloride results in increased expression of C5AR1 protein] (PMID 38042390)
- tianhuang inhibits the reaction [Carbon Tetrachloride results in increased expression of C5AR1 protein] (PMID 38042390)
- [Carbon Tetrachloride co-treated with Ethanol] results in decreased expression of C6 mRNA (PMID 30517762)
- ginkgolide A inhibits the reaction [Carbon Tetrachloride results in increased expression of CALCA protein] (PMID 31697926)
- [Carbon Tetrachloride co-treated with Ethanol] results in increased expression of CAMP mRNA (PMID 30517762)
- [Carbon Tetrachloride co-treated with Ethanol] results in decreased expression of CAR1 mRNA (PMID 30517762)
- CYP2E1 gene mutant form inhibits the reaction [Carbon Tetrachloride results in decreased expression of CAR3 mRNA] (PMID 17084009)
- Carbon Tetrachloride results in increased expression of and results in increased cleavage of CASP1 protein (PMID 35405287)
- PANX1 protein affects the reaction [Carbon Tetrachloride results in increased expression of CASP1 mRNA] (PMID 29987408)
- Sirolimus inhibits the reaction [Carbon Tetrachloride results in increased expression of and results in increased cleavage of CASP1 protein] (PMID 35405287)
- 1-trifluoromethoxyphenyl-3-(1-propionylpiperidine-4-yl)urea inhibits the reaction [Carbon Tetrachloride results in increased activity of CASP3 protein] (PMID 25827057)
- 2,3,5-trimethyl-6-(12-hydroxy-5,10-dodecadiynyl)-1,4-benzoquinone inhibits the reaction [PTGS1 gene mutant form promotes the reaction [Carbon Tetrachloride results in increased cleavage of CASP3 protein]] (PMID 25432964)
- AK-1 compound inhibits the reaction [Carbon Tetrachloride results in increased cleavage of CASP3 protein] (PMID 32063085)
- caffeic acid phenethyl ester inhibits the reaction [Carbon Tetrachloride results in increased activity of CASP3 protein] (PMID 18436364)
- Carbidopa inhibits the reaction [Carbon Tetrachloride results in increased cleavage of CASP3 protein] (PMID 35202708)
- Carbidopa promotes the reaction [sarpogrelate inhibits the reaction [Carbon Tetrachloride results in increased cleavage of CASP3 protein]] (PMID 35202708)
- CDKN1A protein affects the reaction [Carbon Tetrachloride affects the activity of CASP3 protein] (PMID 12759355)
- Changkil inhibits the reaction [Carbon Tetrachloride results in increased activity of CASP3 protein] (PMID 18291569)
- Dinoprostone inhibits the reaction [PTGS1 gene mutant form promotes the reaction [Carbon Tetrachloride results in increased cleavage of CASP3 protein]] (PMID 25432964)
- Flavonoids inhibits the reaction [Carbon Tetrachloride results in increased expression of CASP3 protein] (PMID 23279844)
- Lipids inhibits the reaction [Carbon Tetrachloride results in increased activity of CASP3 protein] (PMID 25445725)
- neohesperidin dihydrochalcone inhibits the reaction [Carbon Tetrachloride results in increased expression of CASP3 protein] (PMID 24530446)
- N-(oxo-5,6-dihydrophenanthridin-2-yl)-N,N-dimethylacetamide hydrochloride inhibits the reaction [Carbon Tetrachloride results in increased activity of CASP3 protein] (PMID 27318789)
- Plant Extracts inhibits the reaction [Carbon Tetrachloride results in increased expression of CASP3 protein] (PMID 23279844)
- PTGS1 gene mutant form promotes the reaction [Carbon Tetrachloride results in increased cleavage of CASP3 protein] (PMID 25432964)
- puerarin inhibits the reaction [Carbon Tetrachloride results in increased activity of CASP3 protein] (PMID 27318789)
- Rutin inhibits the reaction [Carbon Tetrachloride results in increased cleavage of CASP3 protein] (PMID 29522708)
- sarpogrelate inhibits the reaction [Carbon Tetrachloride results in increased cleavage of CASP3 protein] (PMID 35202708)
- sarpogrelate promotes the reaction [Carbidopa inhibits the reaction [Carbon Tetrachloride results in increased cleavage of CASP3 protein]] (PMID 35202708)
- SC 560 promotes the reaction [Carbon Tetrachloride results in increased cleavage of CASP3 protein] (PMID 25432964)
- 2,3,5-trimethyl-6-(12-hydroxy-5,10-dodecadiynyl)-1,4-benzoquinone inhibits the reaction [PTGS1 gene mutant form promotes the reaction [Carbon Tetrachloride results in increased cleavage of CASP8 protein]] (PMID 25432964)
- caffeic acid phenethyl ester inhibits the reaction [Carbon Tetrachloride results in increased activity of CASP8 protein] (PMID 18436364)
- Changkil inhibits the reaction [Carbon Tetrachloride results in increased activity of CASP8 protein] (PMID 18291569)
- Dinoprostone inhibits the reaction [PTGS1 gene mutant form promotes the reaction [Carbon Tetrachloride results in increased cleavage of CASP8 protein]] (PMID 25432964)
- neohesperidin dihydrochalcone inhibits the reaction [Carbon Tetrachloride results in increased expression of CASP8 protein] (PMID 24530446)
- PTGS1 gene mutant form promotes the reaction [Carbon Tetrachloride results in increased cleavage of CASP8 protein] (PMID 25432964)
- SC 560 promotes the reaction [Carbon Tetrachloride results in increased cleavage of CASP8 protein] (PMID 25432964)
- Carbidopa inhibits the reaction [Carbon Tetrachloride results in increased cleavage of CASP9 protein] (PMID 35202708)
- Carbidopa promotes the reaction [sarpogrelate inhibits the reaction [Carbon Tetrachloride results in increased cleavage of CASP9 protein]] (PMID 35202708)
- Lipids inhibits the reaction [Carbon Tetrachloride results in increased activity of CASP9 protein] (PMID 25445725)
- sarpogrelate inhibits the reaction [Carbon Tetrachloride results in increased cleavage of CASP9 protein] (PMID 35202708)
- sarpogrelate promotes the reaction [Carbidopa inhibits the reaction [Carbon Tetrachloride results in increased cleavage of CASP9 protein]] (PMID 35202708)
- caffeic acid phenethyl ester inhibits the reaction [Carbon Tetrachloride results in decreased activity of CAT protein] (PMID 18436364)
- cucurbitacin B inhibits the reaction [Carbon Tetrachloride results in decreased activity of CAT protein] (PMID 29250925)
- Dinoprostone inhibits the reaction [PTGS1 gene mutant form promotes the reaction [Carbon Tetrachloride results in decreased expression of CAT mRNA]] (PMID 25432964)
- Drugs, Chinese Herbal inhibits the reaction [Carbon Tetrachloride results in decreased activity of CAT protein] (PMID 12744658)
- Flavonoids inhibits the reaction [Carbon Tetrachloride results in decreased activity of CAT protein] (PMID 23279844)
- gentian root extract inhibits the reaction [Carbon Tetrachloride results in decreased expression of CAT protein] (PMID 37894611)
- ginsenoside Rg1 inhibits the reaction [Carbon Tetrachloride results in decreased activity of CAT protein] (PMID 29964319)
- [GJB1 protein affects the susceptibility to Carbon Tetrachloride] which affects the activity of CAT protein (PMID 27268753)
- Glycyrrhetinic Acid inhibits the reaction [Carbon Tetrachloride results in decreased expression of CAT mRNA] (PMID 23341968)
- Lipids inhibits the reaction [Carbon Tetrachloride results in decreased activity of CAT protein] (PMID 25445725)
- [Melatonin co-treated with Pentoxifylline] inhibits the reaction [Carbon Tetrachloride results in decreased activity of CAT protein] (PMID 16703270)
- Melatonin inhibits the reaction [Carbon Tetrachloride results in decreased activity of CAT protein] (PMID 16703270)
- Metformin promotes the reaction [Carbon Tetrachloride results in increased activity of CAT protein] (PMID 24717679)
- MICAL2 mRNA promotes the reaction [Carbon Tetrachloride results in decreased expression of CAT protein] (PMID 32659284)
- MIR203 mRNA inhibits the reaction [Carbon Tetrachloride results in decreased expression of CAT protein] (PMID 32659284)
- naringenin inhibits the reaction [Carbon Tetrachloride results in decreased activity of CAT protein] (PMID 23845967)
- neohesperidin dihydrochalcone inhibits the reaction [Carbon Tetrachloride results in decreased expression of CAT protein] (PMID 24530446)
- Pentoxifylline inhibits the reaction [Carbon Tetrachloride results in decreased activity of CAT protein] (PMID 16703270)
- Plant Extracts inhibits the reaction [Carbon Tetrachloride results in decreased activity of CAT protein] (PMID 17611085, 18482221, 23279844)
- Plant Extracts inhibits the reaction [Carbon Tetrachloride results in decreased expression of CAT protein] (PMID 23994094)
- Plant Extracts inhibits the reaction [Carbon Tetrachloride results in increased activity of CAT protein] (PMID 18022343)
- PTGS1 gene mutant form promotes the reaction [Carbon Tetrachloride results in decreased expression of CAT mRNA] (PMID 25432964)
- Quercetin inhibits the reaction [Carbon Tetrachloride results in decreased activity of CAT protein] (PMID 26218279)
- Reserpine inhibits the reaction [Carbon Tetrachloride results in decreased activity of CAT protein] (PMID 39800144)
- Saponins inhibits the reaction [Carbon Tetrachloride results in decreased expression of CAT protein] (PMID 23994094)
- SC 560 promotes the reaction [Carbon Tetrachloride results in decreased expression of CAT mRNA] (PMID 25432964)
- SHC1 protein promotes the reaction [Carbon Tetrachloride results in increased expression of CAT protein] (PMID 32659284)
- Silymarin inhibits the reaction [Carbon Tetrachloride results in decreased activity of CAT protein] (PMID 25871905, 29250925, 39800144)
- sulforaphane inhibits the reaction [Carbon Tetrachloride results in decreased activity of CAT protein] (PMID 29964319)
- [Carbon Tetrachloride co-treated with Ethanol] results in decreased expression of CAV1 mRNA (PMID 30517762)
- PANX1 protein affects the reaction [Carbon Tetrachloride results in increased expression of CCL1 protein] (PMID 29987408)
- Carbon Tetrachloride inhibits the reaction [1-trifluoromethoxyphenyl-3-(1-propionylpiperidine-4-yl)urea results in increased expression of CCL12 mRNA] (PMID 25827057)
- (4-(((2-(3-fluoro-4-(trifluoromethyl)phenyl)-4-methyl-1,3-thiazol-5-yl)methyl)sulfanyl)-2-methylphenoxy)acetic acid inhibits the reaction [Carbon Tetrachloride results in increased expression of CCL2 mRNA] (PMID 18622026)
- Anthocyanins inhibits the reaction [Carbon Tetrachloride results in increased expression of CCL2 protein] (PMID 30056145)
- CCL2 gene mutant form inhibits the reaction [Carbon Tetrachloride results in increased expression of LTB mRNA] (PMID 17125873)
- CCL2 gene mutant form inhibits the reaction [Carbon Tetrachloride results in increased expression of TGFB1 mRNA] (PMID 17125873)
- CCL2 gene mutant form inhibits the reaction [Carbon Tetrachloride results in increased expression of TIMP1 mRNA] (PMID 17125873)
- CCL2 gene mutant form inhibits the reaction [Carbon Tetrachloride results in increased expression of TNF mRNA] (PMID 17125873)
- Dinoprostone inhibits the reaction [PTGS1 gene mutant form promotes the reaction [Carbon Tetrachloride results in increased expression of CCL2 protein]] (PMID 25432964)
- DNASE1 protein inhibits the reaction [Carbon Tetrachloride results in increased expression of CCL2 mRNA] (PMID 32033504)
- FOXF1 protein affects the reaction [Carbon Tetrachloride results in increased expression of CCL2 mRNA] (PMID 12500195)
- ginsan inhibits the reaction [Carbon Tetrachloride results in increased expression of CCL2 mRNA] (PMID 19913046)
- HAS3 protein affects the reaction [Carbon Tetrachloride results in increased expression of CCL2 mRNA] (PMID 27042213)
- HAS3 protein affects the reaction [Carbon Tetrachloride results in increased expression of CCL2 protein] (PMID 27042213)
- Ivermectin inhibits the reaction [Carbon Tetrachloride results in increased expression of CCL2 mRNA] (PMID 36555680)
- MGLL protein affects the reaction [Carbon Tetrachloride results in increased expression of CCL2 mRNA] (PMID 30301768)
- NR1H4 gene mutant form promotes the reaction [Carbon Tetrachloride results in increased expression of CCL2 mRNA] (PMID 28505368)
- obeticholic acid inhibits the reaction [Carbon Tetrachloride results in increased expression of CCL2 mRNA] (PMID 27865854)
- PANX1 protein affects the reaction [Carbon Tetrachloride results in increased expression of CCL2 protein] (PMID 29987408)
- PPARD protein affects the reaction [Carbon Tetrachloride results in increased expression of CCL2 mRNA] (PMID 18622026)
- PTGS1 gene mutant form promotes the reaction [Carbon Tetrachloride results in increased expression of CCL2 protein] (PMID 25432964)
- SC 560 promotes the reaction [Carbon Tetrachloride results in increased expression of CCL2 protein] (PMID 25432964)
- STF 083010 inhibits the reaction [Carbon Tetrachloride results in increased expression of CCL2 mRNA] (PMID 30538632)
- TBXA2R protein affects the reaction [Carbon Tetrachloride results in increased expression of CCL2 mRNA] (PMID 22206755)
- TBXA2R protein affects the reaction [Carbon Tetrachloride results in increased expression of CCL2 protein] (PMID 22206755)
- tianhuang inhibits the reaction [Carbon Tetrachloride results in increased expression of CCL2 mRNA] (PMID 38042390)
- tianhuang inhibits the reaction [Carbon Tetrachloride results in increased expression of CCL2 protein] (PMID 38042390)
- [PANX1 protein co-treated with Carbon Tetrachloride] affects the expression of CCL25 protein (PMID 29987408)
- [Carbon Tetrachloride co-treated with Ethanol] results in increased expression of CCL3 mRNA (PMID 30517762)
- [Carbon Tetrachloride co-treated with Tamoxifen] affects the expression of CCL3 mRNA (PMID 29974145)
- [Ethanol co-treated with Carbon Tetrachloride co-treated with 4-O-methylhonokiol] results in increased expression of CCL3 mRNA (PMID 28689299)
- HIF1A protein affects the reaction [Carbon Tetrachloride results in increased expression of CCL3 mRNA] (PMID 24639359)
- AM 281 inhibits the reaction [Carbon Tetrachloride results in increased expression of CCL4 mRNA] (PMID 29033935)
- [Carbon Tetrachloride co-treated with Ethanol] results in increased expression of CCL4 mRNA (PMID 30517762)
- CNR1 protein affects the reaction [Carbon Tetrachloride results in increased expression of CCL4 mRNA] (PMID 29033935)
- HIF1A protein affects the reaction [Carbon Tetrachloride results in increased expression of CCL4 mRNA] (PMID 24639359)
- MGLL protein affects the reaction [Carbon Tetrachloride results in increased expression of CCL4 mRNA] (PMID 30301768)
- Ivermectin inhibits the reaction [Carbon Tetrachloride results in increased expression of CCL5 mRNA] (PMID 36555680)
- [Carbon Tetrachloride co-treated with Ethanol] results in increased expression of CCL6 mRNA (PMID 30517762)
- [Carbon Tetrachloride co-treated with Ethanol] results in increased expression of CCL7 mRNA (PMID 30517762)
- [calcipotriene co-treated with Verteporfin] promotes the reaction [Carbon Tetrachloride results in increased expression of CCN2 mRNA] (PMID 38992766)
- calcipotriene promotes the reaction [Carbon Tetrachloride results in increased expression of CCN2 mRNA] (PMID 38992766)
- GANT 61 inhibits the reaction [Carbon Tetrachloride results in increased expression of CCN2 mRNA] (PMID 32996673)
- HAS3 protein affects the reaction [Carbon Tetrachloride results in increased expression of CCN2 mRNA] (PMID 27042213)
- Ivermectin inhibits the reaction [Carbon Tetrachloride results in increased expression of CCN2 mRNA] (PMID 36555680)
- N-(oxo-5,6-dihydrophenanthridin-2-yl)-N,N-dimethylacetamide hydrochloride inhibits the reaction [Carbon Tetrachloride results in increased expression of CCN2 mRNA] (PMID 27318789)
- puerarin inhibits the reaction [Carbon Tetrachloride results in increased expression of CCN2 mRNA] (PMID 27318789)
- rofecoxib inhibits the reaction [Carbon Tetrachloride results in increased expression of CCN2 protein] (PMID 17565644)
- SMAD7 protein inhibits the reaction [Carbon Tetrachloride results in increased expression of CCN2 protein] (PMID 17657819)
- STF 083010 inhibits the reaction [Carbon Tetrachloride results in increased expression of CCN2 mRNA] (PMID 30538632)
- Verteporfin promotes the reaction [Carbon Tetrachloride results in increased expression of CCN2 mRNA] (PMID 38992766)
- CDKN1A protein affects the reaction [Carbon Tetrachloride results in increased expression of CCNA2 mRNA] (PMID 12759355)
- PLG gene mutant form promotes the reaction [Carbon Tetrachloride results in increased expression of CCNA2 mRNA] (PMID 16006527)
- alisol B 23-acetate promotes the reaction [Carbon Tetrachloride results in increased expression of CCNB1 mRNA] (PMID 25747392)
- alisol B 23-acetate promotes the reaction [Carbon Tetrachloride results in increased expression of CCNB1 protein] (PMID 25747392)
- Chenodeoxycholic Acid promotes the reaction [Carbon Tetrachloride results in increased expression of CCNB1 mRNA] (PMID 25747392)
- PLG gene mutant form promotes the reaction [Carbon Tetrachloride results in increased expression of CCNB1 mRNA] (PMID 16006527)
- PLG gene mutant form promotes the reaction [Carbon Tetrachloride results in increased expression of CCNB2 mRNA] (PMID 16006527)
- alisol B 23-acetate promotes the reaction [Carbon Tetrachloride results in increased expression of CCND1 mRNA] (PMID 25747392)
- alisol B 23-acetate promotes the reaction [Carbon Tetrachloride results in increased expression of CCND1 protein] (PMID 25747392)
- Chenodeoxycholic Acid promotes the reaction [Carbon Tetrachloride results in increased expression of CCND1 mRNA] (PMID 25747392)
- GANT 61 inhibits the reaction [Carbon Tetrachloride results in increased expression of CCND1 mRNA] (PMID 31816328)
- GANT 61 inhibits the reaction [Carbon Tetrachloride results in increased expression of CCND1 protein] (PMID 31816328)
- IL6 protein affects the reaction [Carbon Tetrachloride results in increased expression of CCND1 protein] (PMID 14999682)
- LEP protein affects the reaction [Carbon Tetrachloride results in increased expression of CCND1 protein] (PMID 12730884)
- OSM protein affects the reaction [IL6 protein affects the reaction [Carbon Tetrachloride results in increased expression of CCND1 protein]] (PMID 14999682)
- [PANX1 protein co-treated with Carbon Tetrachloride] affects the expression of CCND1 mRNA (PMID 29987408)
- PPARD protein affects the reaction [Carbon Tetrachloride results in increased expression of CCND1 mRNA] (PMID 18038451)
- GANT 61 inhibits the reaction [Carbon Tetrachloride results in increased expression of CCND2 mRNA] (PMID 31816328)
- GANT 61 inhibits the reaction [Carbon Tetrachloride results in increased expression of CCND2 protein] (PMID 31816328)
- [Carbon Tetrachloride co-treated with Ethanol] results in increased expression of CCR1 mRNA (PMID 30517762)
- [Carbon Tetrachloride co-treated with Tamoxifen] affects the expression of CCR2 mRNA (PMID 29974145)
- TBXA2R protein affects the reaction [Carbon Tetrachloride results in increased expression of CCR2 mRNA] (PMID 22206755)
- TBXA2R protein affects the reaction [Carbon Tetrachloride results in increased expression of CCR2 protein] (PMID 22206755)
- tianhuang inhibits the reaction [Carbon Tetrachloride results in increased expression of CCR2 mRNA] (PMID 38042390)
- [Carbon Tetrachloride co-treated with Tamoxifen] affects the expression of CCR3 mRNA (PMID 29974145)
- PPARD protein affects the reaction [Carbon Tetrachloride results in increased expression of CCR5 mRNA] (PMID 18038451)
- [Carbon Tetrachloride co-treated with Ethanol] results in increased expression of CD109 mRNA (PMID 30517762)
- PPARD protein affects the reaction [Carbon Tetrachloride results in increased expression of CD14 mRNA] (PMID 18038451)
- [Carbon Tetrachloride co-treated with Ethanol] results in decreased expression of CD163 mRNA (PMID 30517762)
- [Carbon Tetrachloride co-treated with Ethanol] results in increased expression of CD300LB mRNA (PMID 30517762)
- [Carbon Tetrachloride co-treated with Ethanol] results in increased expression of CD300LF mRNA (PMID 30517762)
- [Carbon Tetrachloride co-treated with Cadmium] results in increased expression of CD34 mRNA (PMID 33866181)
- [Carbon Tetrachloride co-treated with Cadmium] results in increased expression of CD34 protein (PMID 33866181)
- curcumol inhibits the reaction [Carbon Tetrachloride results in increased expression of CD34 protein] (PMID 33549628)
- KLF5 protein inhibits the reaction [curcumol inhibits the reaction [Carbon Tetrachloride results in increased expression of CD34 protein]] (PMID 33549628)
- KLF5 protein promotes the reaction [Carbon Tetrachloride results in increased expression of CD34 protein] (PMID 33549628)
- alisol B inhibits the reaction [[Dietary Fats co-treated with Carbon Tetrachloride] results in increased expression of CD36 mRNA] (PMID 35745142)
- alisol B inhibits the reaction [[Dietary Fats co-treated with Carbon Tetrachloride] results in increased expression of CD36 protein] (PMID 35745142)
- [Dietary Fats co-treated with Carbon Tetrachloride] results in increased expression of CD36 mRNA (PMID 35745142)
- [Dietary Fats co-treated with Carbon Tetrachloride] results in increased expression of CD36 protein (PMID 35745142)
- CD44 protein affects the reaction [Carbon Tetrachloride results in increased expression of IFNG mRNA] (PMID 18395288)
- CD44 protein affects the reaction [Carbon Tetrachloride results in increased expression of IL1A mRNA] (PMID 18395288)
- CD44 protein affects the reaction [Carbon Tetrachloride results in increased expression of IL1B mRNA] (PMID 18395288)
- CD44 protein affects the reaction [Carbon Tetrachloride results in increased expression of LTB mRNA] (PMID 18395288)
- CD44 protein affects the reaction [Carbon Tetrachloride results in increased expression of TNF mRNA] (PMID 18395288)
- [Carbon Tetrachloride co-treated with Ethanol] results in decreased expression of CD59A mRNA (PMID 30517762)
- [PANX1 protein co-treated with Carbon Tetrachloride] affects the expression of CD59A mRNA (PMID 29987408)
- [PANX1 protein co-treated with Carbon Tetrachloride] affects the expression of CD5L mRNA (PMID 29987408)
- [Carbon Tetrachloride co-treated with Ethanol] results in increased expression of CD63 mRNA (PMID 30517762)
- Dinoprostone inhibits the reaction [Carbon Tetrachloride results in increased expression of CD68 protein] (PMID 25432964)
- PPARD protein affects the reaction [Carbon Tetrachloride results in increased expression of CD74 mRNA] (PMID 18038451)
- AM 281 inhibits the reaction [Carbon Tetrachloride results in increased expression of CD86 mRNA] (PMID 29033935)
- CNR1 protein affects the reaction [Carbon Tetrachloride results in increased expression of CD86 mRNA] (PMID 29033935)
- DNASE1 protein inhibits the reaction [Carbon Tetrachloride results in increased expression of CD86 mRNA] (PMID 32033504)
- Enkephalin, Ala(2)-MePhe(4)-Gly(5)- inhibits the reaction [Carbon Tetrachloride results in increased expression of CD8A mRNA] (PMID 17299060)
- [Carbon Tetrachloride co-treated with Ethanol] results in increased expression of CD9 mRNA (PMID 30517762)
- [Carbon Tetrachloride co-treated with Ethanol] results in increased expression of CD93 mRNA (PMID 30517762)
- calcipotriene inhibits the reaction [Carbon Tetrachloride results in increased expression of CDC20 mRNA] (PMID 38992766)
- PLG gene mutant form promotes the reaction [Carbon Tetrachloride results in increased expression of CDC20 mRNA] (PMID 16006527)
